Caption: Schematic of the neural pathways involved in eyeblink conditioning. A simplified diagram of the minimal circuitry necessary for eyeblink conditioning (EBC). The tone-conditioned stimulus (CS) pathway is shown in blue. The air puff (AP) unconditioned stimulus (US) pathway is shown in red. The unconditioned response (UR) and conditioned response (CR) pathways are shown in black. Arrows indicate direction of inputs and outputs. Auditory information from the tone-CS is conveyed to the cochlear nucleus (CN) which in turn send projections to the pontine nuclei (PN) and medial auditory thalamic nuclei (MATN). The medial auditory thalamic nuclei project to PN neurons that give rise to mossy fibers (MF) that contact neurons in the anterior interpositus nucleus (AIN) of the deep cerebellar nuclei and granule cells (GC) in the cerebellar cortex. The axons of GCs form parallel fibers (PF) that contact Purkinje cells (PC) as well as inhibitory interneurons (not shown). Sensory information from the air puff-US is conveyed to the trigeminal nucleus (5 N) which in turn sends projections to the inferior olive (IO). Neurons of the IO give rise to climbing fibers (CF) which contact neurons in the AIN and PCs. Information from the tone-CS and air puff-US converged in AIN neurons and PCs. In addition, PCs convey information processed in the cerebellar cortex (interneurons are omitted for simplicity) to their target nuclear neurons in the AIN which are the final output from the cerebellum. The CR is executed by AIN neurons that project to the red nucleus (RN) which in turn activates motor neurons in the facial nucleus (7 N) and other brain stem nuclei that together elicit an eyeblink CR. Modified from (). (For interpretation of the references to color in this figure legend, the reader is referred to the web version of this article.)
Paper: Changes in cerebellar intrinsic neuronal excitability and synaptic plasticity result from eyeblink conditioning. Bernard G. Schreurs. Neurobiol Learn Mem. ;166:107094-107094. PMC6879800, F1
Pathway figure: The neural pathways involved in eyeblink conditioning
